Organism: Escherichia coli K-12 MG1655
Source: EcoCyc 27.1

Steps:
1. 2 ATP + L-glutamine + hydrogen carbonate + H2O => 2 H+ + carbamoyl phosphate + L-glutamate + phosphate + 2 ADP (EC 6.3.5.5)
   enzyme: carbamoyl phosphate synthetase, encoded by carA (b0032) + carB (b0033); cofactors: Mg2+; activated by ammonium (allosteric), L-ornithine (allosteric), K+, IMP (allosteric); inhibited by acivicin, L-azaserine, L-2-amino-4-oxo-5-chloropentanoate, cyanate (competitive), 6-diazo-5-oxonorleucine, UMP (allosteric), 6-diazo-5-oxo-norvaline; Km ATP 10 µM, ADP 101 µM, ATP 320 µM, ATP 29 µM, ATP 44 µM, ATP 240 µM, ATP 430 µM, ATP 440 µM, L-glutamine 120 µM, hydrogen carbonate 1330 µM, ADP 130 µM, L-glutamine 150 µM, hydrogen carbonate 640 µM; kcat L-glutamine 4 /s, L-glutamine 2.2 /s, ATP 3.6 /s, ATP 4.04 /s, ATP 4.79 /s; evidence: experimental, PMID 215204, 229896, 223631, 6996701, 1737023, 5332549, 5319709, 3525565, 2186028, 1868065, 1531767, 1459243, 8095404. Note: Much of the early biochemical work was done with enzyme purified from E. coli B, e.g. [PMID 14301456, 5326356, 5339549, 5339550, 5339592, 4875281, 4884140, 4895023, 4903882, 4944634, 5003988, 4552049, 4568602, 4361273, 4574650, 4358554, 4358555, 4361832, 235545, 240389, 241076, 184454, 189805, 189806, 202598, 203588, 6243640, 6248548, 6754720].  In addition to the Mg2+ needed to complex with the nucleotide substrate, free Mg2+ is an absolute requirement for activity. Other ions also bind at the divalent cation site and the nucleotide site [PMID 229896].  In vitro, the enzyme also catalyzed ATP synthesis from carbamoyl-phosphate and ADP in the reverse direction [PMID 1737023]. High concentrations of ammonium enable catalytic activity in the absence of glutamine [PMID 3525565].  Representative kinetic data shown in the table on this page are for the following activities of the carbamoyl phosphate synthetase complex (assay conditions varied): glutamine-dependent ATPase reaction [PMID 14718657, 20187643, 18458150, 17209549, 1737023, 15081891, 9361005, 15876373], bicarbonate-dependent ATPase reaction [PMID 1737023], ATP synthesis reaction [PMID 20187643, 12244118] and glutaminase reaction [PMID 20187643]. For example, the kinetic parameters given in [PMID 20187643] are as follows: for the glutamine-dependent ATPase activity the Km for ATP was 0.24 mM and the kcat was 3.60 s^-1; for the bicarbonate-dependent ATPase activity (measured in the absence of glutamine) the Km for ATP was 0.051 mM and the kcat was 0.170 s^-1; for glutaminase activity the Km for glutamine was 0.15 mM and the kcat was 2.20 s^-1; and for ATP synthesis from ADP and carbamoyl phosphate the Km for ADP was 0.13 mM and the kcat was 0.13 s^-1.  The glutaminase activity showed two pH optima at 4.3 and 9.3 [PMID 8095404].  Ornithine activates the overall reaction by decreasing the apparent Km for MgATP, while UMP inhibits the reaction by increasing the apparent Km for MgATP [PMID 1531767].
2. L-aspartate + carbamoyl phosphate => H+ + N-carbamoyl-L-aspartate + phosphate (EC 2.1.3.2)
   enzyme: aspartate carbamoyltransferase, encoded by pyrI (b4244) + pyrB (b4245); activated by ATP (allosteric); inhibited by succinate (competitive), N-(phosphonacetyl)-L-aspartate (competitive), CTP (allosteric); evidence: experimental, PMID 5333198, 5320387, 13897943, 5338508, 4926546. Note: UTP potentiates inhibition by CTP [PMID 2643106, 1939236, 6302686]. The inhibitor CTP and the activator ATP do not simply act in inverse ways on the same equilibrium [PMID 1908015].  The enzyme binds Zn2+ tightly, but the ion does not appear to be required for catalytic activity [PMID 4926546].  Mutant analysis indicated that aspartate and carbamyl phosphate homotropic co-operativity are separable and that CTP inhibition can be partially decoupled from ATP activation [PMID 6350607].
3. H+ + N-carbamoyl-L-aspartate <=> (S)-dihydroorotate + H2O (EC 3.5.2.3)
   enzyme: dihydroorotase, encoded by pyrC (b1062); cofactors: Zn2+; Km (S)-dihydroorotate 80 µM, N-carbamoyl-L-aspartate 1700 µM, N-carbamoyl-L-aspartate 470 µM, (S)-dihydroorotate 75.6 µM; kcat N-carbamoyl-L-aspartate 160 /s, (S)-dihydroorotate 100 /s, (S)-dihydroorotate 127 /s; evidence: experimental, PMID 16213543, 6142052, 2871020, 1671037, 8811890, 11570854, 15610022, 17711307. Note: The kcat/Km of the reaction in the direction of dihydroorotate formation is 1 x 10^5 M^-1 s^-1, and in the direction of carbamoyl aspartate formation is 1.2 x 10^6 M^-1 s^-1. pH-rate profiles show that the enzyme must be in a protonated state for optimal dihydroorotate formation, and in an unprotonated state for optimal dihydroorotate hydrolysis [PMID 15610022].
4. an electron-transfer-related quinone + (S)-dihydroorotate [in] => an electron-transfer-related quinol + orotate [in] (EC 1.3.5.2; location: inner membrane (sensu Gram-negative Bacteria))
   enzyme: dihydroorotate dehydrogenase, encoded by pyrD (b0945); cofactors: FMN; inhibited by orotate (competitive); evidence: experimental, PMID 2992959, 10074342, 11284694, 11437361, 15174861, 19530672, 14197872. Note: The first half reaction (flavin reduction) is essentially irreversible [PMID 10074342].
5. 5-phospho-α-D-ribose 1-diphosphate + orotate <=> orotidine 5'-phosphate + diphosphate (EC 2.4.2.10)
   enzyme: orotate phosphoribosyltransferase, encoded by pyrE (b3642); cofactors: Mg2+; Km 5-phospho-α-D-ribose 1-diphosphate 40 µM, orotate 30 µM, diphosphate 13 µM, orotidine 5'-phosphate 3.6 µM; evidence: experimental, PMID 361403, 9222315, 6349999, 6389507, 2419315
6. H+ + orotidine 5'-phosphate => CO2 + UMP (EC 4.1.1.23)
   enzyme: orotidine-5'-phosphate decarboxylase, encoded by pyrF (b1281); inhibited by 6-phosphonouridine 5'-monophosphate (competitive); Km orotidine 5'-phosphate 1 µM, orotidine 5'-phosphate 6 µM; kcat orotidine 5'-phosphate 2 /s; evidence: experimental, PMID 6355062, 2956254
7. ATP + UMP => ADP + UDP (EC 2.7.4.22, 2.7.4.14)
   enzyme: UMP kinase, encoded by pyrH (b0171); activated by GTP (allosteric); inhibited by UTP (competitive); Km UMP 50 µM, ATP 120 µM; evidence: experimental, PMID 7711027, 9457846, 15857829, 18945668, 19071117. Note: Enzymatic activity in the reverse direction is low in vitro (3 U/mg vs. 155 U/mg in the forward direction) [PMID 7711027].
8. UDP + ATP => UTP + ADP (EC 2.7.4.6)
   enzyme: UDP kinase, encoded by ndk (b2518); evidence: experimental, PMID 214126
   enzyme: UDP kinase, encoded by adk (b0474); inhibited by AMP; evidence: experimental, PMID 8650159
9. ATP + UTP + L-glutamine + H2O => 2 H+ + ADP + phosphate + CTP + L-glutamate (EC 6.3.4.2)
   enzyme: CTP synthetase, encoded by pyrG (b2780); cofactors: Mg2+; activated by GTP (allosteric); inhibited by L-glutamate-5-semialdehyde (mixed), 2-thiouridine 5'-triphosphate (competitive), CTP (competitive), NADPH, gemcitabine 5'-triphosphate (competitive), GTP (allosteric), NADH, thiourea dioxide (irreversible), L-glutamate-5-semialdehyde; Km ammonia 2000 µM, L-glutamine 300 µM, L-glutamine 320 µM, ammonia 2080 µM, L-glutamine 240 µM, ammonia 1700 µM, ammonia 2150 µM, ammonia 27000 µM, L-glutamine 354 µM, ATP 116 µM, UTP 71 µM, L-glutamine 170 µM; kcat ammonia 13 /s, L-glutamine 6.6 /s, ammonia 9.4 /s, L-glutamine 5.4 /s, ammonia 7.8 /s, ammonia 9.5 /s, UTP 5.1 /s, ATP 12.8 /s, L-glutamine 6.1 /s, UTP 5 /s, UTP 13.7 /s; evidence: experimental, PMID 2933396, 2532543, 6751817, 3514618, 3298209, 1303749, 7779798, 11336655, 12383057, 12752439, 15158730, 15511226, 16216072, 16427816, 18003612, 25030911, 8385490, 27571563, 27643605, 29501573. Note: Early assays of the enzymatic activity (e.g. [PMID 13367044, 13692169, 4862983, 5256410, 5411547, 4940761, 4940762, 4550559, 4550560, 6349684]) were performed with enzyme purified from E. coli B.  Kinetic parameters of the enzyme differ depending on the presence or absence of GTP. Parameters measured in the presence of 0.2 mM GTP are shown here [PMID 2532543]. It was later shown that GTP begins to act as an allosteric inhibitor at concentrations above 0.15 mM, inhibiting both glutamine- and ammonia-dependent CTP synthesis, but not the intrinsic glutaminase activity [PMID 15158730]. Kinetic constants, including Hill coefficients and EC/IC50 for CTP and GTP, have been measured using an optimized assay [PMID 27571563].

Genes (12): carA, carB, pyrI, pyrB, pyrC, pyrD, pyrE, pyrF, pyrH, ndk, adk, pyrG

Pathway name: superpathway of pyrimidine ribonucleotides de novo biosynthesis

Identifier: PWY0-162
Synonyms: pyrimidine biosynthesis
Pathway class: Pyrimidine Ribonucleotides De Novo Biosynthesis
Part of: superpathway of histidine, purine, and pyrimidine biosynthesis; superpathway of pyrimidine deoxyribonucleotides de novo biosynthesis
Sub-pathways: UTP and CTP de novo biosynthesis; UMP biosynthesis I
Linked pathways: L-glutamine -> L-glutamine biosynthesis I; L-aspartate -> L-aspartate biosynthesis; CTP -> pyrimidine deoxyribonucleotides de novo biosynthesis I
